ROS rheostat of hematopoietic stem cell (HSC) maintenance
DNA Damage: A Sensible Mediator of the Differentiation Decision in Hematopoietic Stem Cells and in Leukemia. Cary N. Weiss, et al. Int J Mol Sci. 2015 Mar;16(3):6183-6201. PMC4394526, F1

The ROS rheostat of hematopoietic stem cell (HSC) maintenance. Accumulation of DNA damage and genotoxic oxidative stress contributes to a common pathway that leads to loss of self-renewal capacity of HSCs and leads HSCs to exit their quiescent state. This contributes to the gradual decline of functional HSCs in the bone marrow. Mixed lineage leukemia 4 (MLL4) activates forkhead box O (FoxO) targets through an unknown mechanism, and MLL4 expression is shown to be protective in the MLL1-AF9 (ALL1-fused gene from chromosome 9, or MLLT3) of AML by reducing the accumulation of ROS and, thus, DNA damage. Mll4-deficiency may also contribute to DNA damage through a ROS-independent mechanism. DNA damage results in the activation of ATM and, subsequently, DDR. Accumulation of γH2AX and co-localization with 53BP1 serve as markers of DDR, as in Flach, et al. Under normal conditions, ATM helps to maintain ROS at low levels. However, in the face of severe DNA damage ATM contributes to the accumulation of ROS and loss of quiescence in HSCs. ATM, ataxia telangiectasia mutated; FoxO, forkhead box O; DDR, DNA damage response; γH2AX, phosphorylated histone H2AX; MLL4, mixed-lineage leukemia 4; mitoBID, mitochondrial BH3 interacting-domain death agonist; MLL4, mixed-lineage leukemia 4; p38 MAPK, p38 mitogen-activated protein kinases; PI3K, phosphoinositide 3-kinase; ROS, reactive oxygen species; SOD2, superoxide dismutase 2; TP53BP1, tumor suppressor p53-binding protein 1. p16INK4A, cyclin dependent kinase inhibitor 2A; AKT, protein kinase 3. Solid arrows represent known mechanisms; dashed arrows labeled with question marks represent unknown mechanisms.
